Type: synthetic organic

Targets:
1. MT2 receptor [MTNR1B] (agonist, partial agonist, selective; pKd 10.3; human; PMID 23698757, 26759496)
2. MT2 receptor [MTNR1B] (agonist, partial agonist; pKd 9.7; human; PMID 23698757)

Ligand: [125I]DIV880